Organism: Shewanella amazonensis (strain ATCC BAA-1098 / SB2B)

Sub-pathway: pyridoxine 5'-phosphate from D-erythrose 4-phosphate
Step 1 of 5: D-erythrose-4-phosphate dehydrogenase, gene epd (Sama_2758), UniProt A1S9A4, EC 1.2.1.72
  D-erythrose 4-phosphate + NAD(+) + H2O = 4-phospho-D-erythronate + NADH + 2 H(+) [RHEA:12056]
  Location: Cytoplasm
  Evidence for the pathway: by sequence model
Step 2 of 5: Erythronate-4-phosphate dehydrogenase, gene pdxB (Sama_2153), UniProt A1S7K2, EC 1.1.1.290
  4-phospho-D-erythronate + NAD(+) = (R)-3-hydroxy-2-oxo-4-phosphooxybutanoate + NADH + H(+) [RHEA:18829]
  Location: Cytoplasm
  Function: Catalyzes the oxidation of erythronate-4-phosphate to 3-hydroxy-2-oxo-4-phosphonooxybutanoate.
  Evidence for the pathway: by sequence model
Step 3 of 5: Phosphoserine aminotransferase, gene serC (Sama_1732), UniProt A1S6D1, EC 2.6.1.52
  O-phospho-L-serine + 2-oxoglutarate = 3-phosphooxypyruvate + L-glutamate [RHEA:14329]
  4-(phosphooxy)-L-threonine + 2-oxoglutarate = (R)-3-hydroxy-2-oxo-4-phosphooxybutanoate + L-glutamate [RHEA:16573]
  Cofactors: pyridoxal 5'-phosphate
  Location: Cytoplasm
  Function: Catalyzes the reversible conversion of 3-phosphohydroxypyruvate to phosphoserine and of 3-hydroxy-2-oxo-4-phosphonooxybutanoate to phosphohydroxythreonine.
  Evidence for the pathway: by sequence model

Pathway: pyridoxine 5'-phosphate biosynthesis (cofactor biosynthesis) in Shewanella amazonensis (strain ATCC BAA-1098 / SB2B).
